EC 2.1.1.159: theobromine synthase (BRENDA) (part 1 of 2)
Reaction: S-adenosyl-L-methionine + 7-methylxanthine = S-adenosyl-L-homocysteine + 3,7-Dimethylxanthine
Class: Transferases > Transferring one-carbon groups > Methyltransferases
Synonyms: 3,7-dimethylxanthine methyltransferase, 3-N-methyltransferase, 3-N-methyltransferase activity, 3NMT, 7-methylxanthine 3-N-methyltransferase, 7-methylxanthine methyltransferase, 7-methylxanthine N-methyltransferase, caffeine synthase, caffeine synthase 1, CCS1, coffee caffeine synthase 1, CS, CtCS6, CTS, CTS1, CTS2, DXMT, DXMT1, MXMT, MXMT1, MXMT2, N-3 methyltransferase, N-methyltransferase, TCS1, theobromine synthase 2
KEGG pathways: Biosynthesis of secondary metabolites; Caffeine metabolism; Microbial metabolism in diverse environments
MetaCyc pathways: caffeine biosynthesis I; caffeine biosynthesis II (via paraxanthine); theobromine biosynthesis I

Protein in Coffea arabica: DXMT2 (Q8H0D3) (bifunctional enzyme performing 3-N-methyltransferase activity, EC 2.1.1.159, and 1-N-methyltransferase activity, EC 2.1.1.160; isozyme CtCS6 is a binfunctional enzyme) [Mizuno 2003]; MXMT1 (Q9AVJ9), CS3 (Q9AVK1) (MXMT1 (Q9AVJ9): gene CaMXMT, enzyme MXMT1; var. caturra; CS3 (Q9AVK1): gene CaMTL2; var. caturra) [Ogawa 2001]; studied in [Roberts 1979, Waldhauser 1997, Kodama 2008]; MXMT2 (Q84PP7), MXMT1 (Q9AVJ9) (MXMT2 (Q84PP7): gene CaMXMT2, isozyme MXMT2; var. caturra, isozyme MXMT2; MXMT1 (Q9AVJ9): gene CaMXMT1, isozyme MXMT1; var. caturra, isozyme MXMT1) [Ogita 2004]; MXMT1 (Q9AVJ9) (isozyme MXMT1; isozyme MXMT1) [Uefuji 2005]; MXMT2 (Q84PP7), MXMT1 (Q9AVJ9) (MXMT2 (Q84PP7): isozyme MXMT2; isozyme MXMT2; MXMT1 (Q9AVJ9): isozyme MXMT1; isozyme MXTM1) [Uefuji 2003]; MXMT2 (Q8H0G0) (cv. Mokka, gene CTS2) [Koshiro 2006]; MXMT2 (Q8H0G0) (CTS2) [Maluf 2009]
Natural substrates and products in Coffea arabica: bifunctional enzyme performing 3-N-methyltransferase activity, EC 2.1.1.159, and 1-N-methyltransferase activity, EC 2.1.1.160, overview [Mizuno 2003]; S-adenosyl-L-methionine + 7-methylxanthine -> S-adenosyl-L-homocysteine + 3,7-dimethylxanthine (third step in caffeine biosynthesis pathway from xanthosine; product: i.e. theobromine) [Mizuno 2003]; S-adenosyl-L-methionine + 7-methylxanthine => S-adenosyl-L-homocysteine + 3,7-dimethylxanthine (second step in caffeine biosynthesis pathway; product: i.e. theobromine) [Ogawa 2001]; S-adenosyl-L-methionine + 7-methylxanthine => S-adenosyl-L-homocysteine + 3,7-dimethylxanthine (second step in caffeine biosynthesis pathway from xanthosine; product: i.e. theobromine) [Ogawa 2001]; feeding experiments with fruit samples, determination of reaction products, overview [Roberts 1979]; S-adenosyl-L-methionine + 1,7-dimethylxanthine -> S-adenosyl-L-homocysteine + 1,3,7-trimethylxanthine (i.e. paraxanthine; product: i.e. caffeine) [Roberts 1979]; S-adenosyl-L-methionine + 7-methylxanthine -> S-adenosyl-L-homocysteine + 3,7-dimethylxanthine (second step in caffeine biosynthesis pathway; product: i.e. theobromine) [Roberts 1979, Waldhauser 1997]; S-adenosyl-L-methionine + 7-methylxanthine => S-adenosyl-L-homocysteine + 3,7-dimethylxanthine (second step in caffeine biosynthesis pathway, theobromine is the major intermediate for caffeine biosynthesis; product: i.e. theobromine) [Ogita 2004]; S-adenosyl-L-methionine + 7-methylxanthine => S-adenosyl-L-homocysteine + 3,7-dimethylxanthine (product: i.e. theobromine) [Uefuji 2005, Uefuji 2003]; S-adenosyl-L-methionine + paraxanthine => S-adenosyl-L-homocysteine + 1,3,7-trimethylxanthine (product: i.e. caffeine) [Uefuji 2005, Uefuji 2003]; enzyme expression and activity during caffeine biosynthesis in fruits, overview [Koshiro 2006]; S-adenosyl-L-methionine + 7-methylxanthine -> S-adenosyl-L-homocysteine + 3,7-dimethylxanthine (step of the caffeine biosynthesis, caffeine accumulation in seeds; product: i.e. theobromine) [Koshiro 2006]
Substrates and products in Coffea arabica: substrate specificity, bifunctional enzyme performing 3-N-methyltransferase activity, EC 2.1.1.159, and 1-N-methyltransferase activity, EC 2.1.1.160, overview [Mizuno 2003]; S-adenosyl-L-methionine + 7-methylxanthine -> S-adenosyl-L-homocysteine + 3,7-dimethylxanthine (product: i.e. theobromine) [Mizuno 2003, Roberts 1979, Waldhauser 1997, Koshiro 2006]; S-adenosyl-L-methionine + paraxanthine -> S-adenosyl-L-homocysteine + 1,3,7-trimethylxanthine (product: i.e. caffeine) [Mizuno 2003]; S-adenosyl-L-methionine + 7-methylxanthine => S-adenosyl-L-homocysteine + 3,7-dimethylxanthine (product: i.e. theobromine) [Ogawa 2001, Ogita 2004]; S-adenosyl-L-methionine + paraxanthine => S-adenosyl-L-homocysteine + 1,3,7-trimethylxanthine (low activity; product: i.e. caffeine) [Ogawa 2001]; substrate specificity, overview, no activity with xanthine, hypoxanthine, and xanthosine [Roberts 1979]; S-adenosyl-L-methionine + 7-methylxanthine => S-adenosyl-L-homocysteine + 3,7-dimethylxanthine (preferred substrate, 20fold higher activity by isozyme MXMT2 compared to activity with paraxanthine; product: i.e. theobromine) [Uefuji 2003]; S-adenosyl-L-methionine + 7-methylxanthine => S-adenosyl-L-homocysteine + 3,7-dimethylxanthine (preferred substrate, 3fold higher activity by isozyme MXMT1 compared to activity with paraxanthine; product: i.e. theobromine) [Uefuji 2003]; S-adenosyl-L-methionine + paraxanthine => S-adenosyl-L-homocysteine + 1,3,7-trimethylxanthine (low activity by isozyme MXMT1; product: i.e. caffeine) [Uefuji 2003]; S-adenosyl-L-methionine + paraxanthine => S-adenosyl-L-homocysteine + 1,3,7-trimethylxanthine (low activity by isozyme MXMT2; product: i.e. caffeine) [Uefuji 2003]
Metals and ions in Coffea arabica: Mg2+ (activates) [Roberts 1979]; Mg2+ [Waldhauser 1997]
Activators (+) in Coffea arabica: paraxanthine (i.e. 1,7-dimethylxanthine, slight stimulation) [Roberts 1979]
Inhibitors (-) in Coffea arabica: 4-chloromercuribenzoate (complete inhibition at 0.5 mM, 30% inhibition at 0.05 mM) [Roberts 1979]; azouracil (20% inhibition at 0.1 mM, 28% inhibition at 1 mM) [Roberts 1979]; iodoacetate (complete inhibition at 100 mM, 79% inhibition at 10 mM) [Roberts 1979]; KCN (88% inhibition at 100 mM, 44% inhibition at 10 mM) [Roberts 1979]; no or poor inhibition by EDTA at 0.5-5 mM [Roberts 1979]; N-Methylmaleimide (complete inhibition at 1 mM, 17% inhibition at 0.1 mM) [Roberts 1979]; NaN3 (39% inhibition at 10 mM, 10% at 1 mM) [Roberts 1979]
KM in Coffea arabica: 0.031 mM for paraxanthine (pH 8.5, 37°C, recombinant CCS1) [Mizuno 2003]; 0.075 mM for 7-methylxanthine (pH 8.5, 37°C, recombinant Trx-fusion CCS1) [Mizuno 2003]; 0.126 mM for 7-methylxanthine (pH 8.5, 37°C, recombinant CCS1) [Mizuno 2003]; 0.01 mM for S-adenosyl-L-methionine (pH 8.5, 30°C) [Roberts 1979]; 0.07 mM for paraxanthine (pH 8.5, 30°C) [Roberts 1979]; 0.2 mM for 7-methylxanthine (pH 8.5, 30°C) [Roberts 1979]; 0.012 mM for S-adenosyl-L-methionine (recombinant MXMT1) [Uefuji 2003]; 0.014 mM for S-adenosyl-L-methionine (recombinant MXMT2) [Uefuji 2003]; 0.148 mM for 7-methylxanthine (recombinant MXMT1) [Uefuji 2003]; 0.251 mM for 7-methylxanthine (recombinant MXMT2) [Uefuji 2003]; 0.458 mM for paraxanthine (recombinant MXMT1) [Uefuji 2003]; 0.738 mM for paraxanthine (recombinant MXMT2) [Uefuji 2003]
Specific activity in Coffea arabica: 4.59 µmol/min/mg (recombinant CCS1) [Mizuno 2003]; substrate specificity, overview [Roberts 1979]; 15.45 µmol/min/mg (purified enzyme) [Waldhauser 1997]; determination of in vivo activity in wild-type and mutant plants by determination of theobromine concentration in seedlings and young leaves [Ogita 2004]; recombinant enzyme [Uefuji 2003]
Expression in Coffea arabica: naturally occuring low-caffeine fruits have a lower expression of the theobromine synthase and caffeine synthase genes and also contain an extra transcript of the caffeine synthase gene encoding a mutant form. The absence of caffeine in these mutants probably results from a combination of transcriptional regulation and the presence of mutations [Maluf 2009]
Localisation in Coffea arabica: cytoplasm [Ogawa 2001]; cytosol (co-localization of xanthosine methyltransferase, 7-methylxanthine methyltransferase, and 3,7-dimethylxanthine methyltransferase) [Kodama 2008]
Source tissue in Coffea arabica: bud [Ogawa 2001]; leaf (high expression level of MXMT in young leaves, low expression level in old leaves) [Ogawa 2001]; leaf (old and young) [Ogawa 2001]; wide tissue distribution [Ogawa 2001]; root [Ogawa 2001]; root (low expression level of MXMT) [Ogawa 2001]; stem [Ogawa 2001]; stem (high expression level of MXMT) [Ogawa 2001]; fruit (unripe, green) [Roberts 1979]; leaf (young) [Waldhauser 1997, Ogita 2004]; method development for somatic embryogenesis, overview [Ogita 2004]; seedling (derived from somatic embryogenesis) [Ogita 2004]; flower bud (isozyme MXMT2) [Uefuji 2003]; flower bud (isozyme MXTM1) [Uefuji 2003]; fruit (immature, isozyme MXMT2) [Uefuji 2003]; fruit (immature, isozyme MXTM1) [Uefuji 2003]; leaf (high expression in young leaves of isozyme MXTM2, low expression level in expanded leaves) [Uefuji 2003]; leaf (very high expression in young leaves of isozyme MXTM1, low expression level in expanded leaves) [Uefuji 2003]; fruit (immature, ripening, and mature, enzyme expression and activity during development, overview) [Koshiro 2006]; pericarp [Koshiro 2006]; perisperm [Koshiro 2006]; seed [Koshiro 2006]
Variants in Coffea arabica: suppression of enzyme expression by RNA interference method, method development for somatic embryogenesis, Agrobacterium tumefaciens-mediated transformation, the transgenic plants show reduced caffeine content, overview [Ogita 2004]; transgenic Nicotiana tabacum plant leaves expressing all three enzymes required for the biosynthesis of caffeine are no longer eaten by the tobacco cutworm caterpillars, Spodoptera litura, overview [Uefuji 2005]
Subunits in Coffea arabica: dimer (2 * 40000-49000, SDS-PAGE) [Waldhauser 1997]; dimer (2 * 43400, recombinant isozyme MXMT2, SDS-PAGE) [Uefuji 2003]; dimer (bimolecular fluorescence complementation. Enzymes xanthosine methyltransferase, 7-methylxanthine methyltransferase, and 3,7-dimethylxanthine methyltransferase each form a homo-dimer in cytosol. In addition, each enzyme also forms a hetero-dimer with each of the other two enzymes in cytosol) [Kodama 2008]
Molecular weight in Coffea arabica: 67000 Da (about, gel filtration) [Waldhauser 1997]; 43400 Da (2 * 43400, recombinant isozyme MXMT2, SDS-PAGE) [Uefuji 2003]; 74000 Da (recombinant isozyme MXMT2, gel filtration) [Uefuji 2003]
pH optimum in Coffea arabica: 8.5 (assay at) [Mizuno 2003]; 8.5 (narrow pH optimum) [Roberts 1979]; 7.5 (assay at) [Waldhauser 1997]; 8 (assay at) [Uefuji 2003]
pH range in Coffea arabica: pH profile [Roberts 1979]
Temperature optimum in Coffea arabica: 37 °C (assay at) [Mizuno 2003]; 30 °C (assay at) [Roberts 1979, Waldhauser 1997]; 27 °C (assay at) [Uefuji 2003]
pI in Coffea arabica: 4.5-5.1 (chromatofocusing) [Waldhauser 1997]
Cloning in Coffea arabica: DNA and amino acid sequence determination and analysis, expression in Escherichia coli as wild-type and as Trx-fusion protein [Mizuno 2003]; gene CaMTL2, cDNA library construction, DNA and amino acid sequence determination and analysis [Ogawa 2001]; gene CaMXMT, cDNA library construction, DNA and amino acid sequence determination and analysis, sequence comparison with other species, expression of CaMXMT as GST-fusion enzyme in Escherichia coli strain JM109 [Ogawa 2001]; DNA and amino acid sequence determination and analysis, cloning of MXMT vectors for Agrobacterium tumefaciens-mediated transformation [Ogita 2004]; gene MXMT2, DNA and amino acid sequence determination and analysis [Ogita 2004]; isozyme MXMT1, functional expression in transgenic Nicotiana tabacum plant leaves [Uefuji 2005]; isozyme MXMT1, DNA and amnio acid sequence determination and analysis, phylogenetic analysis, expression of the GST-tagged isozymes in Escherichia coli Bl21(DE3) [Uefuji 2003]; isozyme MXMT2, DNA and amino acid sequence determination and analysis, phylogenetic analysis, expression of the GST-tagged isozymes in Escherichia coli Bl21(DE3) [Uefuji 2003]
Purification in Coffea arabica: recombinant GST-fusion enzyme from Escherichia coli strain JM109 by glutathione affinity chromatography [Ogawa 2001]; native enzyme 39fold from young leaves by ammonium sulfate fractionation, 3 steps of ion exchange chromatography, and gel filtration [Waldhauser 1997]
Application in Coffea arabica: agriculture (expression of the caffeine biosynthesis enzymes in transgenic crop plants may protect against the crop damaging larvae of pests) [Uefuji 2005]
Names used in Coffea arabica: 3-N-methyltransferase [Mizuno 2003]; caffeine synthase 1 [Mizuno 2003]; CCS1 [Mizuno 2003]; coffee caffeine synthase 1 [Mizuno 2003]; CtCS6 [Mizuno 2003]; 7-methylxanthine methyltransferase [Ogawa 2001, Ogita 2004]; 7-methylxanthine N-methyltransferase [Ogawa 2001]; MXMT [Ogawa 2001]; MXMT1 [Ogawa 2001, Ogita 2004, Uefuji 2005, Uefuji 2003]; N-methyltransferase [Ogawa 2001]; 3NMT [Waldhauser 1997]; N-3 methyltransferase [Waldhauser 1997]; MXMT2 [Ogita 2004, Uefuji 2003]; CTS [Koshiro 2006]; theobromine synthase 2 [Koshiro 2006]

Protein in Coffea canephora: DXMT (A4GE70) (DXMT1; var. robusta, bifunctional enzyme) [McCarthy 2007a]; var. conilon [Ogita 2004]; var. robusta, bifunctional enzyme [McCarthy 2007b]; gene CTS2 [Koshiro 2006]; studied in [Mohanan 2013, Kumar 2015]
Reaction and mechanism in Coffea canephora: S-adenosyl-L-methionine + 7-methylxanthine = S-adenosyl-L-homocysteine + 3,7-dimethylxanthine + H+ (residues His160, and Phe266 are involved in catalysis, cosubstrate and substrate binding site structures, overview) [McCarthy 2007b]
Natural substrates and products in Coffea canephora: the bifunctional enzyme also catalyzes the reaction of the caffeine synthase, EC 2.1.1.160 [McCarthy 2007a]; S-adenosyl-L-methionine + 3,7-dimethylxanthine -> S-adenosyl-L-homocysteine + 1,3,7-trimethylxanthine (product: i.e. caffeine) [McCarthy 2007a]; S-adenosyl-L-methionine + 7-methylxanthine -> S-adenosyl-L-homocysteine + 3,7-dimethylxanthine (product: i.e. theobromine) [McCarthy 2007a, McCarthy 2007b]; S-adenosyl-L-methionine + 7-methylxanthine => S-adenosyl-L-homocysteine + 3,7-dimethylxanthine (second step in caffeine biosynthesis pathway, theobromine is the major intermediate for caffeine biosynthesis, overview; product: i.e. theobromine) [Ogita 2004]; S-adenosyl-L-methionine + 3,7-dimethylxanthine -> S-adenosyl-L-homocysteine + 1,3,7-trimethylxanthine [McCarthy 2007b]; enzyme expression and activity during caffeine biosynthesis in fruits, overview [Koshiro 2006]; S-adenosyl-L-methionine + 7-methylxanthine -> S-adenosyl-L-homocysteine + 3,7-dimethylxanthine (step of the caffeine biosynthesis, caffeine accumulation in seeds; product: i.e. theobromine) [Koshiro 2006]; S-adenosyl-L-methionine + 7-methylxanthine -> S-adenosyl-L-homocysteine + 3,7-dimethylxanthine [Mohanan 2013]
Substrates and products in Coffea canephora: S-adenosyl-L-methionine + 7-methylxanthine => S-adenosyl-L-homocysteine + 3,7-dimethylxanthine (product: i.e. theobromine) [Ogita 2004]; the bifunctional enzyme also catalyzes the reaction of the caffeine synthase, EC 2.1.1.160 [McCarthy 2007b]; S-adenosyl-L-methionine + 3,7-dimethylxanthine -> S-adenosyl-L-homocysteine + 1,3,7-trimethylxanthine (product: i.e. caffeine) [McCarthy 2007b]; S-adenosyl-L-methionine + 7-methylxanthine -> S-adenosyl-L-homocysteine + 3,7-dimethylxanthine (product: i.e. theobromine) [Koshiro 2006]
Metals and ions in Coffea canephora: Mg2+ [McCarthy 2007b]
Specific activity in Coffea canephora: determination of in vivo activity in wild-type and mutant plants by determination of theobromine concentration in seedlings and young leaves [Ogita 2004]
Expression in Coffea canephora: up-regulated (expression is increased in presence of methyl jasmonate and in presence of 0.05 mM salicylic acid) [Kumar 2015]
Source tissue in Coffea canephora: leaf (young) [Ogita 2004]; method development for somatic embryogenesis, overview [Ogita 2004]; seedling (derived from somatic embryogenesis) [Ogita 2004]; fruit (immature, ripening, and mature, enzyme expression and activity during development, overview) [Koshiro 2006]; pericarp [Koshiro 2006]; perisperm [Koshiro 2006]; seed [Koshiro 2006]
Variants in Coffea canephora: suppression of enzyme expression by RNA interference method, method development for somatic embryogenesis, Agrobacterium tumefaciens-mediated transformation, the transgenic plants show reduced caffeine content, overview [Ogita 2004]
Subunits in Coffea canephora: dimer (2 * 43400, about, sequence calculation) [McCarthy 2007a]
Molecular weight in Coffea canephora: 43400 Da (2 * 43400, about, sequence calculation) [McCarthy 2007a]; 80000 Da (about, recombinant enzyme, gel filtration) [McCarthy 2007a]
pH optimum in Coffea canephora: 7.9 (assay at) [McCarthy 2007b]
Temperature optimum in Coffea canephora: 37 °C (assay at) [McCarthy 2007b]
Crystal structure in Coffea canephora: purified recombinant wild-type and selenomethionine-labeled DXMT, 23-28% PEG 3350, 0.2 M LiCl, 0.1 M Tris-HCl, pH 8.5-8.7, 2 mM DTT, 1 mM S-adenosyl-L-cysteine, and 1 mM theobromine, 1-3 days, 20°C, X-ray diffraction structure determination and analysis at 2.5-2.7 A resolution [McCarthy 2007a]; purified recombinant wild-type and selenomethionine-labeled DXMT, 23-28% PEG 3350, 0.2 M LiCl, 0.1 M Tris-HCl, pH 8.5-8.7, 2 mM DTT, 2 mM S-adenosyl-L-cysteine, and 2 mM theobromine, 1-3 days, 20°C, plate-like crystals, X-ray diffraction structure determination and analysis at 2.0-2.7 A resolution, molecular replacement [McCarthy 2007b]
Cloning in Coffea canephora: expression of His-tagged DXMT1 in Escherichia coli strain BL21(DE3) [McCarthy 2007a]; cloning of MXMT vectors for Agrobacterium tumefaciens-mediated transformation [Ogita 2004]; expression in Escherichia coli [McCarthy 2007b]
Purification in Coffea canephora: recombinant His-tagged DXMT1 from Escherichia coli strain BL21(DE3) to homogeneity by nickel affinity chromatography, cleavage of the His-tag with tobacco etch virus, TEV, protease, followed by gel filtration [McCarthy 2007a]
Application in Coffea canephora: food industry (treatment of endosperms with 0.05 mM salicylic acid leads to 11.8% increase in theobromine content. Caffeine shows an increase in both methyl jasmonate (14.4% increase) and salicylic acid (50 microM, 14.8% increase) treatments) [Kumar 2015]
Names used in Coffea canephora: DXMT1 [McCarthy 2007a]; MXMT [Ogita 2004]; 3,7-dimethylxanthine methyltransferase [McCarthy 2007b]; DXMT [McCarthy 2007b]; CTS [Koshiro 2006]

Protein in Camellia sinensis: studied in [Koshiishi 2001]; TCS1 (Q9FZN8) (gene TCS1; bifunctional enzyme) [Kato 2000]; bifunctional enzyme [Kato 1999]; TCS1 (Q9FZN8) [Jin 2014]
Natural substrates and products in Camellia sinensis: S-adenosyl-L-methionine + 7-methylxanthine -> S-adenosyl-L-homocysteine + 3,7-dimethylxanthine (the enzyme is part of a caffeine biosynthetic pathway which includes a recycling of adenosine released from S-adenosyl-L-methionine in form of xanthosine monophosphate, overview; product: i.e. theobromine) [Koshiishi 2001]; the bifunctional enzyme also catalyzes the reaction of the caffeine synthase, EC 2.1.1.160 [Kato 2000]; S-adenosyl-L-methionine + 3,7-dimethylxanthine -> S-adenosyl-L-homocysteine + 1,3,7-trimethylxanthine (reaction of EC 2.1.1.160; product: i.e. caffeine) [Kato 2000, Kato 1999]; S-adenosyl-L-methionine + 7-methylxanthine -> S-adenosyl-L-homocysteine + 3,7-dimethylxanthine (product: i.e. theobromine) [Kato 2000, Kato 1999, Jin 2014]; the bifunctional enzyme catalyzes the last two steps of the caffeine biosynthesis [Kato 1999]
Substrates and products in Camellia sinensis: S-adenosyl-L-methionine + 7-methylxanthine -> S-adenosyl-L-homocysteine + 3,7-dimethylxanthine (product: i.e. theobromine) [Koshiishi 2001]; substrate specificity, overview, the bifunctional enzyme also catalyzes the reaction of the caffeine synthase, EC 2.1.1.160, no activity with xanthosine and theophylline [Kato 2000]; S-adenosyl-L-methionine + 1-methylxanthine -> S-adenosyl-L-homocysteine + 1,3-dimethylxanthine (low activity with the recombinant enzyme, poor activity with the native enzyme; product: i.e. theophylline) [Kato 2000]; S-adenosyl-L-methionine + 3-methylxanthine -> S-adenosyl-L-homocysteine + 1,3-dimethylxanthine (poor activity with the recombinant enzyme, low activity with the native enzyme; product: i.e. theophylline) [Kato 2000]; S-adenosyl-L-methionine + paraxanthine -> S-adenosyl-L-homocysteine + 1,3,7-trimethylxanthine (best substrate; product: i.e. caffeine) [Kato 2000, Kato 1999]; substrate specificity, overview, the bifunctional enzyme also catalyzes the reaction of the caffeine synthase, EC 2.1.1.160, no activity with xanthosine, xanthosine 5-phosphate, and theophylline [Kato 1999]; S-adenosyl-L-methionine + 1-methylxanthine -> S-adenosyl-L-homocysteine + 1,3-dimethylxanthine (low activity; product: i.e. theophylline) [Kato 1999]; S-adenosyl-L-methionine + 3-methylxanthine -> S-adenosyl-L-homocysteine + 1,3-dimethylxanthine (low activity; product: i.e. theophylline) [Kato 1999]
Specific activity in Camellia sinensis: in vivo activities after feeding of radiolabeled L-methionine, activity profile of the enzyme in young, adult, and aged leaves, overview [Koshiishi 2001]; 0.09 µmol/min/mg (recombinant enzyme in Escherichia coli cell extract, substrate 7-methylxanthine) [Kato 2000]; 95 µmol/min/mg (purified enzyme) [Kato 1999]
Localisation in Camellia sinensis: chloroplast [Koshiishi 2001]
Source tissue in Camellia sinensis: leaf (activity profile of the enzyme in young, adult, and aged leaves, high activity in young leaves) [Koshiishi 2001]; leaf [Kato 2000]; leaf (young, developing) [Kato 1999]
Subunits in Camellia sinensis: monomer or dimer (x * 41000, SDS-PAGE) [Kato 1999]; x * 40000, SDS-PAGE [Jin 2014]; x * 41300, calculated from amino acid sequence [Jin 2014]
Molecular weight in Camellia sinensis: 41000 Da (x * 41000, SDS-PAGE) [Kato 1999]; 61000 Da (gel filtration) [Kato 1999]; 40000 Da (x * 40000, SDS-PAGE) [Jin 2014]; 41300 Da (x * 41300, calculated from amino acid sequence) [Jin 2014]
pH optimum in Camellia sinensis: 8.3 (assay at) [Koshiishi 2001]; 7.5 (assay at) [Kato 2000]; 8.5 (sharp optimum) [Kato 1999]
pH range in Camellia sinensis: pH profile [Kato 1999]
Temperature optimum in Camellia sinensis: 27 °C (assay at) [Koshiishi 2001]
Cloning in Camellia sinensis: gene TCS1, cDNA and amino acid sequence determination and analysis, expression in Escherichia coli [Kato 2000]; expressed in Escherichia coli Rosetta BL21 (DE3) and Saccharomyces cerevisiae INVSC1 cells [Jin 2014]
Purification in Camellia sinensis: native enzyme 523fold from young, developing leaves by ammonium sulfate fractionation, hydroxylapatite, anion exchange, and adenosine affinity chromatography, and gel filtration to homogeneity [Kato 1999]
Application in Camellia sinensis: biotechnology (large-scale production of transgenic enzyme-deficient Coffea arabica and Camellia sinensis plants are a practical possibilty for production of decaffeinated coffee or tea) [Kato 2000]; food industry (large-scale production of transgenic enzyme-deficient Coffea arabica and Camellia sinensis plants are a practical possibilty for production of decaffeinated coffee or tea) [Kato 2000]
Names used in Camellia sinensis: 7-methylxanthine 3-N-methyltransferase [Koshiishi 2001]; caffeine synthase [Kato 2000, Jin 2014]; CS [Kato 2000]; TCS1 [Kato 2000, Jin 2014]

Protein in Paullinia cupana: variant Paullinia cupana sorbilis, cultivars BRS-Amazonas, BRS-Maues, BRS-Luzeia, BRS-CG372, and BRS-CG611 [Schimpl 2014]
Natural substrates and products in Paullinia cupana: S-adenosyl-L-methionine + 3,7-dimethylxanthine -> S-adenosyl-L-homocysteine + 1,3,7-trimethylxanthine (product: i.e. caffeine) [Schimpl 2014]; S-adenosyl-L-methionine + 7-methylxanthine -> S-adenosyl-L-homocysteine + 3,7-dimethylxanthine (best substrate; product: i.e. theobromine) [Schimpl 2014]
KM in Paullinia cupana: 0.258 mM for 3,7-Dimethylxanthine (native enzyme from seeds, at pH 8.0 and 28°C) [Schimpl 2014]; 0.277 mM for 3,7-Dimethylxanthine (recombinant enzyme, at pH 8.0 and 28°C) [Schimpl 2014]; 0.328 mM for 7-methylxanthine (recombinant enzyme, at pH 8.0 and 28°C) [Schimpl 2014]
Source tissue in Paullinia cupana: fruit [Schimpl 2014]; inflorescence [Schimpl 2014]; leaf [Schimpl 2014]; pericarp [Schimpl 2014]; seed (highest expression) [Schimpl 2014]; stem [Schimpl 2014]
Subunits in Paullinia cupana: x * 40100, calculated from amino acid sequence [Schimpl 2014]
Molecular weight in Paullinia cupana: 40100 Da (x * 40100, calculated from amino acid sequence) [Schimpl 2014]
pI in Paullinia cupana: 5.1 (calculated from amino acid sequence) [Schimpl 2014]
Cloning in Paullinia cupana: expressed in Escherichia coli BL21-pRil cells [Schimpl 2014]
Purification in Paullinia cupana: partially purified by Ni-NTA agarose column chromatography [Schimpl 2014]

Protein in Coffea sp.: studied in [Mizuno 2010]
Natural substrates and products in Coffea sp.: S-adenosyl-L-methionine + 7-methylxanthine -> S-adenosyl-L-homocysteine + 3,7-dimethylxanthine [Mizuno 2010]
Substrates and products in Coffea sp.: minor activity of 3-N-methylation of paraxanthine is present in theobromine synthase [Mizuno 2010]
Cofactors in Coffea sp.: S-adenosyl-L-methionine [Mizuno 2010]
Function in Coffea sp.: metabolism (the enzyme catalyzes the second step in caffeine biosynthesis, pathway overview) [Mizuno 2010]
Variants in Coffea sp.: construction of several enzyme mutants, overview [Mizuno 2010]
Cloning in Coffea sp.: expression of wild-type and mutant enzymes in Escherichia coli strain BL21 (DE3), sequence comparisonof caffeine synthetic enzymes from coffee [Mizuno 2010]
Names used in Coffea sp.: 3-N-methyltransferase [Mizuno 2010]; CTS1 [Mizuno 2010]; CTS2 [Mizuno 2010]

Protein in Camellia gymnogyna: studied in [Teng 2020]
Substrates and products in Camellia gymnogyna: S-adenosyl-L-methionine + 7-methylxanthine -> S-adenosyl-L-homocysteine + 3,7-dimethylxanthine [Teng 2020]
Expression in Camellia gymnogyna: expression at both mRNA and protein level is higher in the first than in the fourth leaf [Teng 2020]
Localisation in Camellia gymnogyna: nucleus [Teng 2020]
Source tissue in Camellia gymnogyna: leaf [Teng 2020]
Subunits in Camellia gymnogyna: x * 62000, SDS-PAGE [Teng 2020]
pH range in Camellia gymnogyna: 4 [Teng 2020]
Temperature optimum in Camellia gymnogyna: 45 °C [Teng 2020]
Purification in Camellia gymnogyna: partial [Teng 2020]

References:
[Koshiishi 2001] Koshiishi, C.; Kato, A.; Yama, S.; Crozier, A.; Ashihara, H. A new caffeine biosynthetic pathway in tea leaves: utilisation of adenosine released from the S-adenosyl-L-methionine cycle (2001), FEBS Lett., 499, 50-54.
[McCarthy 2007a] McCarthy, A.A.; Biget, L.; Lin, C.; Petiard, V.; Tanksley, S.D.; McCarthy, J.G. Cloning, expression, crystallization and preliminary x-ray analysis of the XMT and DXMT N-methyltransferases from Coffea canephora (robusta) (2007), Acta Crystallogr. Sect. F, F63, 304-307.
[Mizuno 2003] Mizuno, K.; Okuda, A.; Kato, M.; Yoneyama, N.; Tanaka, H.; Ashihara, H.; Fujimura, T. Isolation of a new dual-functional caffeine synthase gene encoding an enzyme for the conversion of 7-methylxanthine to caffeine from coffee (Coffea arabica L.) (2003), FEBS Lett., 534, 75-81.
[Ogawa 2001] Ogawa, M.; Herai, Y.; Koizumi, N.; Kusano, T.; Sano, H. 7-Methylxanthine methyltransferase of coffee plants. Gene isolation and enzymatic properties (2001), J. Biol. Chem., 276, 8213-8218.
[Kato 2000] Kato, M.; Mizuno, K.; Crozier, A.; Fujimura, T.; Ashihara, H. Caffeine synthase gene from tea leaves (2000), Nature, 406, 956-957.
[Roberts 1979] Roberts, M.F.; Waller, G.R. N-methyltransferases and 7-methyl-N9-nucleoside hydrolase activity in Coffea arabica and the biosynthesis of caffeine (1979), Phytochemistry, 18, 451-455.
[Waldhauser 1997] Waldhauser, S.S.M.; Gillies, F.M.; Crozier, A.; Baumann, T.W. Separation of the N-7 methyltransferase, the key enzyme in caffeine biosynthesis (1997), Phytochemistry, 45, 1407-1414.
[Ogita 2004] Ogita, S.; Uefuji, H.; Morimoto, M.; Sano, H. Application of RNAi to confirm theobromine as the major intermediate for caffeine biosynthesis in coffee plants with potential for construction of decaffeinated varieties (2004), Plant Mol. Biol., 54, 931-941.
[Uefuji 2005] Uefuji, H.; Tatsumi, Y.; Morimoto, M.; Kaothien-Nakayama, P.; Ogita, S.; Sano, H. Caffeine production in tobacco plants by simultaneous expression of three coffee N-methyltranferases and its potential as a pest repellant (2005), Plant Mol. Biol., 59, 221-227.
[Kato 1999] Kato, M.; Mizuno, K.; Fujimura, T.; Iwama, M.; Irie, M.; Crozier, A.; Ashihara, H. Purification and characterization of caffeine synthase from tea leaves (1999), Plant Physiol., 120, 579-586.
[Uefuji 2003] Uefuji, H.; Ogita, S.; Yamaguchi, Y.; Koizumi, N.; Sano, H. Molecular cloning and functional characterization of three distinct N-methyltransferases involved in the caffeine biosynthetic pathway in coffee plants (2003), Plant Physiol., 132, 372-380.
[McCarthy 2007b] McCarthy, A.A.; McCarthy, J.G. The structure of two N-methyltransferases from the caffeine biosynthetic pathway (2007), Plant Physiol., 144, 879-889.
[Koshiro 2006] Koshiro, Y.; Zheng, X.Q.; Wang, M.L.; Nagai, C.; Ashihara, H. Changes in content and biosynthetic activity of caffeine and trigonelline during growth and ripening of Coffea arabica and Coffea canephora fruits (2006), Plant Sci., 171, 242-250.
[Kodama 2008] Kodama, Y.; Shinya, T.; Sano, H. Dimerization of N-methyltransferases involved in caffeine biosynthesis (2008), Biochimie, 90, 547-551.
[Maluf 2009] Maluf, M.; Da Silva, C.; De Oliveira, M.; Tavares, A.; Silvarolla, M.; Guerreiro Filho, O. Altered expression of the caffeine synthase gene in a naturally caffeine-free mutant of Coffea arabica (2009), Genet. Mol. Biol., 32, 802-810.
[Mizuno 2010] Mizuno, K.; Kurosawa, S.; Yoshizawa, Y.; Kato, M. Essential region for 3-N methylation in N-methyltransferases involved in caffeine biosynthesis (2010), Z. Naturforsch. C, 65c, 257-265.
[Mohanan 2013] Mohanan, S.; Gowda, K.; Kandukuri, S.V.; Chandrashekar, A. Involvement of a novel intronic microRNA in cross regulation of N-methyltransferase genes involved in caffeine biosynthesis in Coffea canephora (2013), Gene, 519, 107-112.
[Schimpl 2014] Schimpl, F.C.; Kiyota, E.; Mayer, J.L.; Goncalves, J.F.; da Silva, J.F.; Mazzafera, P. Molecular and biochemical characterization of caffeine synthase and purine alkaloid concentration in guarana fruit (2014), Phytochemistry, 105, 25-36.
[Jin 2014] Jin, L.; Bhuiya, M.W.; Li, M.; Liu, X.; Han, J.; Deng, W.; Wang, M.; Yu, O.; Zhang, Z. Metabolic engineering of Saccharomyces cerevisiae for caffeine and theobromine production (2014), PLoS ONE, 9, e105368.
[Teng 2020] Teng, J.; Yan, C.; Zeng, W.; Zhang, Y.; Zeng, Z.; Huang, Y. Purification and characterization of theobromine synthase in a Theobromine-Enriched wild tea plant (Camellia gymnogyna Chang) from Dayao Mountain, China (2020), Food Chem., 311, 125875 .
[Kumar 2015] Kumar, A.; Giridhar, P. Salicylic acid and methyljasmonate restore the transcription of caffeine biosynthetic N-methyltransferases from a transcription inhibition noticed during late endosperm maturation in coffee (2015), Plant Gene, 4, 38-44 .